MNXR169197: reaction in the MetaNetX namespace

Reaction: GDP + a neolactoside VI(3)-alpha-NeuAc,III(3)-alphaFuc-nLc6Cer + H(+) = GDP-beta-L-fucose + a neolactoside VI(3)-alpha-NeuNAc-nLc6Cer
Mass and charge balanced.
Compounds:
- GDP (MNXM1103285; chebi:58189), C10H12N5O11P2, charge -3, SMILES NC1=NC2=C(N=CN2[C@@H]2O[C@H](COP(=O)([O-])OP(=O)([O-])[O-])[C@@H](O)[C@H]2O)C(=O)N1
- a neolactoside VI(3)-alpha-NeuAc,III(3)-alphaFuc-nLc6Cer (MNXM163288; chebi:90335), C61H99N4O45*2, charge -1, SMILES [*]C(=O)N[C@@H](CO[C@@H]1O[C@H](CO)[C@@H](O[C@@H]2O[C@H](CO)[C@H](O)[C@H](O[C@@H]3O[C@H](CO)[C@@H](O[C@@H]4O[C@H](CO)[C@H](O)[C@H](O[C@@H]5O[C@H](CO)[C@@H](O[C@@H]6O[C@H](CO)[C@H](O)[C@H](O[C@]7(C(=O)[O-])C[C@H](O)[C@@H](NC(C)=O)[C@H]([C@H](O)[C@H](O)CO)O7)[C@H]6O)[C@H](O)[C@H]5NC(C)=O)[C@H]4O)[C@H](O[C@@H]4O[C@@H](C)[C@@H](O)[C@@H](O)[C@@H]4O)[C@H]3NC(C)=O)[C@H]2O)[C@H](O)[C@H]1O)[C@@H]([*])O
- H(+) (MNXM1; mnx:PROTON), H, charge 1, SMILES [H+]
- GDP-beta-L-fucose (MNXM1364176; chebi:57273), C16H23N5O15P2, charge -2, SMILES C[C@@H]1O[C@H](OP(=O)([O-])OP(=O)([O-])OC[C@H]2O[C@@H](N3C=NC4=C3N=C(N)NC4=O)[C@H](O)[C@@H]2O)[C@@H](O)[C@H](O)[C@@H]1O
- a neolactoside VI(3)-alpha-NeuNAc-nLc6Cer (MNXM162655; chebi:90339), C55H89N4O41*2, charge -1, SMILES [*]C(=O)N[C@@H](CO[C@@H]1O[C@H](CO)[C@@H](O[C@@H]2O[C@H](CO)[C@H](O)[C@H](O[C@@H]3O[C@H](CO)[C@@H](O[C@@H]4O[C@H](CO)[C@H](O)[C@H](O[C@@H]5O[C@H](CO)[C@@H](O[C@@H]6O[C@H](CO)[C@H](O)[C@H](O[C@]7(C(=O)[O-])C[C@H](O)[C@@H](NC(C)=O)[C@H]([C@H](O)[C@H](O)CO)O7)[C@H]6O)[C@H](O)[C@H]5NC(C)=O)[C@H]4O)[C@H](O)[C@H]3NC(C)=O)[C@H]2O)[C@H](O)[C@H]1O)[C@@H]([*])O

The same reaction in each source database:
- Rhea 48352: a neolactoside VI(3)-alpha-NeuNAc-nLc6Cer + GDP-beta-L-fucose = a neolactoside VI(3)-alpha-NeuAc,III(3)-alphaFuc-nLc6Cer + GDP + H(+)
